Reaction class: P1a-P1a:*-C1a:C1b+O1c+O3b-C1b+O1c+O3b
KEGG reaction class RC02376 (atom-type changes at the reaction centre, the different atoms and the matched atoms)

Substrate-product pairs:
* N-Acetyldemethylphosphinothricin tripeptide / N-Acetylbialaphos
* N-Acetyldemethylphosphinothricin / N-Acetylphosphinothricin

Reactions:
* N-Acetyldemethylphosphinothricin tripeptide + Methylcobalamin + S-Adenosyl-L-methionine + H+ + e- <=> N-Acetylbialaphos + Cob(II)alamin + 5'-Deoxyadenosine + L-Methionine (R08875)
* N-Acetyldemethylphosphinothricin + Methylcobalamin + S-Adenosyl-L-methionine + H+ + e- <=> N-Acetylphosphinothricin + Cob(II)alamin + 5'-Deoxyadenosine + L-Methionine (R08873)
* 2 S-Adenosyl-L-methionine + N-Acetyldemethylphosphinothricin tripeptide + Reduced acceptor <=> S-Adenosyl-L-homocysteine + 5'-Deoxyadenosine + L-Methionine + N-Acetylbialaphos + Acceptor (R13413)
* 2 S-Adenosyl-L-methionine + N-Acetyldemethylphosphinothricin + Reduced acceptor <=> S-Adenosyl-L-homocysteine + 5'-Deoxyadenosine + L-Methionine + N-Acetylphosphinothricin + Acceptor (R13411)
